A compound

Properties
* Formula: C20H12O2
* Exact mass: 284.0837
* Mol weight: 284.31

Pathways
* Chemical carcinogenesis - reactive oxygen species (map05208)

Networks
* CYP-mediated ROS formation (cancer) (nt06251)

Name of this compound: Benzo[a]pyrene-7,8-diol
KEGG compound C22355
Also called: Benzo[a]pyrene-7,8-catechol; B[a]P-7,8-catechol

Cross-references
* CAS: 57303-99-8
* PubChem: 497619715
